MNXR120128: reaction in the MetaNetX namespace

Reaction: 3-methyl-pyrroline-5-carboxylate + H(+) + 2 H2O = 5,5-dihydroxy-leucine
Mass and charge balanced.
Compounds:
- 3-methyl-pyrroline-5-carboxylate (MNXM147790; metacycM:CPD-17725), C6H8NO2, charge -1, SMILES C[C@H]1C=N[C@H](C(=O)[O-])C1
- H(+) (MNXM1; mnx:PROTON), H, charge 1, SMILES [H+]
- H2O (WATER; mnx:WATER), H2O, charge 0, SMILES [H]O[H]
- 5,5-dihydroxy-leucine (MNXM147842; metacycM:CPD-17724), C6H13NO4, charge 0, SMILES C[C@H](C[C@H]([NH3+])C(=O)[O-])C(O)O

The same reaction in each source database:
- MetaCyc RXN-16490: 5,5-dihydroxy-leucine => 3-methyl-pyrroline-5-carboxylate + 2 H2O + H+
- ModelSEED rxn40886: 2-amino-5,5-dihydroxy-4-methyl-pentanoic acid = 2 H2O + H+ + 3-methyl-delta1-pyrroline-5-carboxylic acid
